Pathway: tRNA-queuosine biosynthesis
Organism: Rhodopseudomonas palustris (strain HaA2)

Class: tRNA modification

Member: NADPH-dependent 7-cyano-7-deazaguanine reductase, gene queF (RPB_2779), UniProt Q2IWC9, EC 1.7.1.13
  7-aminomethyl-7-carbaguanine + 2 NADP(+) = 7-cyano-7-carbaguanine + 2 NADPH + 3 H(+) [RHEA:13409]
  Location: Cytoplasm
  Evidence for the pathway: by sequence model
